Chenodeoxycholic Acid (part 5 of 11)
Homo sapiens, Comparative Toxicogenomics Database, MeSH D002635

- [Tartrazine co-treated with Glycochenodeoxycholic Acid co-treated with Deoxycholic Acid co-treated with Chenodeoxycholic Acid co-treated with Glycodeoxycholic Acid co-treated with Glycocholic Acid] results in increased expression of EBI3 mRNA (PMID 34589561)
- [6-hydroxy-5-((p- sulfophenyl)azo)-2-naphthalenesulfonic acid disodium salt co-treated with Glycochenodeoxycholic Acid co-treated with Deoxycholic Acid co-treated with Chenodeoxycholic Acid co-treated with Glycodeoxycholic Acid co-treated with Glycocholic Acid] results in decreased expression of EGR2 mRNA (PMID 34589561)
- [Glycochenodeoxycholic Acid co-treated with Deoxycholic Acid co-treated with Chenodeoxycholic Acid co-treated with Glycodeoxycholic Acid co-treated with Glycocholic Acid co-treated with 6-hydroxy-5-((p- sulfophenyl)azo)-2-naphthalenesulfonic acid disodium salt] results in increased expression of EIF2AK3 mRNA (PMID 33819548)
- [Glycochenodeoxycholic Acid co-treated with Deoxycholic Acid co-treated with Chenodeoxycholic Acid co-treated with Glycodeoxycholic Acid co-treated with Glycocholic Acid co-treated with Tartrazine] results in increased expression of EIF2AK3 mRNA (PMID 33819548)
- [Cyclosporine co-treated with Glycochenodeoxycholic Acid co-treated with Deoxycholic Acid co-treated with Chenodeoxycholic Acid co-treated with Glycodeoxycholic Acid co-treated with Glycocholic Acid] results in decreased expression of ENC1 mRNA (PMID 32152650)
- [nefazodone co-treated with Glycochenodeoxycholic Acid co-treated with Deoxycholic Acid co-treated with Chenodeoxycholic Acid co-treated with Glycodeoxycholic Acid co-treated with Glycocholic Acid] results in decreased expression of ENC1 mRNA (PMID 32152650)
- [Atazanavir Sulfate co-treated with Glycochenodeoxycholic Acid co-treated with Deoxycholic Acid co-treated with Chenodeoxycholic Acid co-treated with Glycodeoxycholic Acid co-treated with Glycocholic Acid] results in decreased expression of EPHX1 mRNA (PMID 32152650)
- [Cyclosporine co-treated with Glycochenodeoxycholic Acid co-treated with Deoxycholic Acid co-treated with Chenodeoxycholic Acid co-treated with Glycodeoxycholic Acid co-treated with Glycocholic Acid] results in decreased expression of EPHX1 mRNA (PMID 32152650)
- [nefazodone co-treated with Glycochenodeoxycholic Acid co-treated with Deoxycholic Acid co-treated with Chenodeoxycholic Acid co-treated with Glycodeoxycholic Acid co-treated with Glycocholic Acid] results in decreased expression of EPHX1 mRNA (PMID 32152650)
- [Triclosan co-treated with Glycochenodeoxycholic Acid co-treated with Deoxycholic Acid co-treated with Chenodeoxycholic Acid co-treated with Glycodeoxycholic Acid co-treated with Glycocholic Acid] results in increased expression of EPSTI1 mRNA (PMID 34589561)
- [Glycochenodeoxycholic Acid co-treated with Deoxycholic Acid co-treated with Chenodeoxycholic Acid co-treated with Glycodeoxycholic Acid co-treated with Glycocholic Acid] results in decreased expression of ETNPPL mRNA (PMID 34589561)
- [Triclosan co-treated with Glycochenodeoxycholic Acid co-treated with Deoxycholic Acid co-treated with Chenodeoxycholic Acid co-treated with Glycodeoxycholic Acid co-treated with Glycocholic Acid] results in decreased expression of ETNPPL mRNA (PMID 34589561)
- [Tartrazine co-treated with Glycochenodeoxycholic Acid co-treated with Deoxycholic Acid co-treated with Chenodeoxycholic Acid co-treated with Glycodeoxycholic Acid co-treated with Glycocholic Acid] results in increased expression of EVI2B mRNA (PMID 34589561)
- [Tartrazine co-treated with Glycochenodeoxycholic Acid co-treated with Deoxycholic Acid co-treated with Chenodeoxycholic Acid co-treated with Glycodeoxycholic Acid co-treated with Glycocholic Acid] results in decreased expression of F13B mRNA (PMID 34589561)
- [Tartrazine co-treated with Glycochenodeoxycholic Acid co-treated with Deoxycholic Acid co-treated with Chenodeoxycholic Acid co-treated with Glycodeoxycholic Acid co-treated with Glycocholic Acid] results in decreased expression of F9 mRNA (PMID 34589561)
- [Acetaminophen co-treated with Glycochenodeoxycholic Acid co-treated with Deoxycholic Acid co-treated with Chenodeoxycholic Acid co-treated with Glycodeoxycholic Acid co-treated with Glycocholic Acid] results in decreased expression of FABP1 mRNA (PMID 34589561)
- [Tartrazine co-treated with Glycochenodeoxycholic Acid co-treated with Deoxycholic Acid co-treated with Chenodeoxycholic Acid co-treated with Glycodeoxycholic Acid co-treated with Glycocholic Acid] results in decreased expression of FABP1 mRNA (PMID 34589561)
- [Glycochenodeoxycholic Acid co-treated with Deoxycholic Acid co-treated with Chenodeoxycholic Acid co-treated with Glycodeoxycholic Acid co-treated with Glycocholic Acid] results in increased expression of FABP4 mRNA (PMID 34589561)
- [Chenodeoxycholic Acid binds to and results in increased activity of NR1H4 protein] which results in increased expression of FABP6 mRNA (PMID 17963371)
- Ursodeoxycholic Acid inhibits the reaction [Chenodeoxycholic Acid results in increased expression of FABP6 mRNA] (PMID 15935148)
- [6-hydroxy-5-((p- sulfophenyl)azo)-2-naphthalenesulfonic acid disodium salt co-treated with Glycochenodeoxycholic Acid co-treated with Deoxycholic Acid co-treated with Chenodeoxycholic Acid co-treated with Glycodeoxycholic Acid co-treated with Glycocholic Acid] results in decreased expression of FAM111B mRNA (PMID 34589561)
- [Glycochenodeoxycholic Acid co-treated with Deoxycholic Acid co-treated with Chenodeoxycholic Acid co-treated with Glycodeoxycholic Acid co-treated with Glycocholic Acid] results in increased expression of FETUB mRNA (PMID 34589561)
- [Triclosan co-treated with Glycochenodeoxycholic Acid co-treated with Deoxycholic Acid co-treated with Chenodeoxycholic Acid co-treated with Glycodeoxycholic Acid co-treated with Glycocholic Acid] results in increased expression of FETUB mRNA (PMID 34589561)
- [Acetaminophen co-treated with Glycochenodeoxycholic Acid co-treated with Deoxycholic Acid co-treated with Chenodeoxycholic Acid co-treated with Glycodeoxycholic Acid co-treated with Glycocholic Acid] results in decreased expression of FGA mRNA (PMID 34589561)
- [Chenodeoxycholic Acid results in increased activity of NR1H4 protein] which binds to FGF19 promoter (PMID 22561792)
- [[Chenodeoxycholic Acid results in increased activity of NR1H4 protein] which binds to FGF19 promoter] which results in increased expression of FGF19 mRNA (PMID 22561792, 22561792)
- [6-hydroxy-5-((p- sulfophenyl)azo)-2-naphthalenesulfonic acid disodium salt co-treated with Glycochenodeoxycholic Acid co-treated with Deoxycholic Acid co-treated with Chenodeoxycholic Acid co-treated with Glycodeoxycholic Acid co-treated with Glycocholic Acid] results in increased expression of FHL1 mRNA (PMID 34589561)
- [Atazanavir Sulfate co-treated with Glycochenodeoxycholic Acid co-treated with Deoxycholic Acid co-treated with Chenodeoxycholic Acid co-treated with Glycodeoxycholic Acid co-treated with Glycocholic Acid] results in decreased expression of FKBP5 mRNA (PMID 32152650)
- [Cyclosporine co-treated with Glycochenodeoxycholic Acid co-treated with Deoxycholic Acid co-treated with Chenodeoxycholic Acid co-treated with Glycodeoxycholic Acid co-treated with Glycocholic Acid] results in decreased expression of FKBP5 mRNA (PMID 32152650)
- [nefazodone co-treated with Glycochenodeoxycholic Acid co-treated with Deoxycholic Acid co-treated with Chenodeoxycholic Acid co-treated with Glycodeoxycholic Acid co-treated with Glycocholic Acid] results in decreased expression of FKBP5 mRNA (PMID 32152650)
- [Cyclosporine co-treated with Glycochenodeoxycholic Acid co-treated with Deoxycholic Acid co-treated with Chenodeoxycholic Acid co-treated with Glycodeoxycholic Acid co-treated with Glycocholic Acid] results in decreased expression of FMO1 mRNA (PMID 32152650)
- [Glycochenodeoxycholic Acid co-treated with Deoxycholic Acid co-treated with Chenodeoxycholic Acid co-treated with Glycodeoxycholic Acid co-treated with Glycocholic Acid co-treated with 6-hydroxy-5-((p- sulfophenyl)azo)-2-naphthalenesulfonic acid disodium salt] results in decreased expression of FMO1 mRNA (PMID 33819548)
- [Glycochenodeoxycholic Acid co-treated with Deoxycholic Acid co-treated with Chenodeoxycholic Acid co-treated with Glycodeoxycholic Acid co-treated with Glycocholic Acid co-treated with Acetaminophen] results in decreased expression of FMO1 mRNA (PMID 33819548)
- [Glycochenodeoxycholic Acid co-treated with Deoxycholic Acid co-treated with Chenodeoxycholic Acid co-treated with Glycodeoxycholic Acid co-treated with Glycocholic Acid co-treated with Tartrazine] results in decreased expression of FMO1 mRNA (PMID 33819548)
- [Glycochenodeoxycholic Acid co-treated with Deoxycholic Acid co-treated with Chenodeoxycholic Acid co-treated with Glycodeoxycholic Acid co-treated with Glycocholic Acid co-treated with Triclosan] results in decreased expression of FMO1 mRNA (PMID 33819548)
- [Glycochenodeoxycholic Acid co-treated with Deoxycholic Acid co-treated with Chenodeoxycholic Acid co-treated with Glycodeoxycholic Acid co-treated with Glycocholic Acid] results in decreased expression of FMO1 mRNA (PMID 33819548)
- [nefazodone co-treated with Glycochenodeoxycholic Acid co-treated with Deoxycholic Acid co-treated with Chenodeoxycholic Acid co-treated with Glycodeoxycholic Acid co-treated with Glycocholic Acid] results in decreased expression of FMO1 mRNA (PMID 32152650)
- [Glycochenodeoxycholic Acid co-treated with Deoxycholic Acid co-treated with Chenodeoxycholic Acid co-treated with Glycodeoxycholic Acid co-treated with Glycocholic Acid] results in increased expression of FNDC5 mRNA (PMID 34589561)
- Chenodeoxycholic Acid results in increased activity of [JUN protein co-treated with FOS protein] (PMID 8631127)
- [Atazanavir Sulfate co-treated with Glycochenodeoxycholic Acid co-treated with Deoxycholic Acid co-treated with Chenodeoxycholic Acid co-treated with Glycodeoxycholic Acid co-treated with Glycocholic Acid] results in increased expression of FOSL1 mRNA (PMID 32152650)
- [Cyclosporine co-treated with Glycochenodeoxycholic Acid co-treated with Deoxycholic Acid co-treated with Chenodeoxycholic Acid co-treated with Glycodeoxycholic Acid co-treated with Glycocholic Acid] results in increased expression of FOSL1 mRNA (PMID 32152650)
- [nefazodone co-treated with Glycochenodeoxycholic Acid co-treated with Deoxycholic Acid co-treated with Chenodeoxycholic Acid co-treated with Glycodeoxycholic Acid co-treated with Glycocholic Acid] results in increased expression of FOSL1 mRNA (PMID 32152650)
- [Glycochenodeoxycholic Acid co-treated with Deoxycholic Acid co-treated with Chenodeoxycholic Acid co-treated with Glycodeoxycholic Acid co-treated with Glycocholic Acid co-treated with 6-hydroxy-5-((p- sulfophenyl)azo)-2-naphthalenesulfonic acid disodium salt] results in increased expression of FTH1 mRNA (PMID 33819548)
- [Glycochenodeoxycholic Acid co-treated with Deoxycholic Acid co-treated with Chenodeoxycholic Acid co-treated with Glycodeoxycholic Acid co-treated with Glycocholic Acid co-treated with Acetaminophen] results in increased expression of FTH1 mRNA (PMID 33819548)
- [Glycochenodeoxycholic Acid co-treated with Deoxycholic Acid co-treated with Chenodeoxycholic Acid co-treated with Glycodeoxycholic Acid co-treated with Glycocholic Acid co-treated with Tartrazine] results in increased expression of FTH1 mRNA (PMID 33819548)
- [Chenodeoxycholic Acid results in increased activity of NFE2L2 protein] which results in increased expression of FTL mRNA (PMID 17724089)
- [Tartrazine co-treated with Glycochenodeoxycholic Acid co-treated with Deoxycholic Acid co-treated with Chenodeoxycholic Acid co-treated with Glycodeoxycholic Acid co-treated with Glycocholic Acid] results in decreased expression of G6PC mRNA (PMID 34589561)
- [Acetaminophen co-treated with Glycochenodeoxycholic Acid co-treated with Deoxycholic Acid co-treated with Chenodeoxycholic Acid co-treated with Glycodeoxycholic Acid co-treated with Glycocholic Acid] results in decreased expression of GBA3 mRNA (PMID 34589561)
- [Tartrazine co-treated with Glycochenodeoxycholic Acid co-treated with Deoxycholic Acid co-treated with Chenodeoxycholic Acid co-treated with Glycodeoxycholic Acid co-treated with Glycocholic Acid] results in decreased expression of GBA3 mRNA (PMID 34589561)
- [Chenodeoxycholic Acid results in increased expression of GCLC protein] which results in increased abundance of Glutathione (PMID 17724089)
- [Chenodeoxycholic Acid results in increased expression of GCLM protein] which results in increased abundance of Glutathione (PMID 17724089)
- [Glycochenodeoxycholic Acid co-treated with Deoxycholic Acid co-treated with Chenodeoxycholic Acid co-treated with Glycodeoxycholic Acid co-treated with Glycocholic Acid co-treated with 6-hydroxy-5-((p- sulfophenyl)azo)-2-naphthalenesulfonic acid disodium salt] results in increased expression of GCLM mRNA (PMID 33819548)
- [Glycochenodeoxycholic Acid co-treated with Deoxycholic Acid co-treated with Chenodeoxycholic Acid co-treated with Glycodeoxycholic Acid co-treated with Glycocholic Acid co-treated with Acetaminophen] results in increased expression of GCLM mRNA (PMID 33819548)
- [Glycochenodeoxycholic Acid co-treated with Deoxycholic Acid co-treated with Chenodeoxycholic Acid co-treated with Glycodeoxycholic Acid co-treated with Glycocholic Acid co-treated with Tartrazine] results in increased expression of GCLM mRNA (PMID 33819548)
- [Glycochenodeoxycholic Acid co-treated with Deoxycholic Acid co-treated with Chenodeoxycholic Acid co-treated with Glycodeoxycholic Acid co-treated with Glycocholic Acid co-treated with Atazanavir Sulfate] results in increased expression of GGT1 mRNA (PMID 33819548)
- [Glycochenodeoxycholic Acid co-treated with Deoxycholic Acid co-treated with Chenodeoxycholic Acid co-treated with Glycodeoxycholic Acid co-treated with Glycocholic Acid co-treated with Cyclosporine] results in increased expression of GGT1 mRNA (PMID 33819548)
- [Glycochenodeoxycholic Acid co-treated with Deoxycholic Acid co-treated with Chenodeoxycholic Acid co-treated with Glycodeoxycholic Acid co-treated with Glycocholic Acid co-treated with nefazodone] results in increased expression of GGT1 mRNA (PMID 33819548)
- [Glycochenodeoxycholic Acid co-treated with Deoxycholic Acid co-treated with Chenodeoxycholic Acid co-treated with Glycodeoxycholic Acid co-treated with Glycocholic Acid co-treated with Acetaminophen] results in decreased expression of GJB1 mRNA (PMID 33819548)
- [Glycochenodeoxycholic Acid co-treated with Deoxycholic Acid co-treated with Chenodeoxycholic Acid co-treated with Glycodeoxycholic Acid co-treated with Glycocholic Acid co-treated with Atazanavir Sulfate] results in decreased expression of GJB1 mRNA (PMID 33819548)
- [Glycochenodeoxycholic Acid co-treated with Deoxycholic Acid co-treated with Chenodeoxycholic Acid co-treated with Glycodeoxycholic Acid co-treated with Glycocholic Acid co-treated with Cyclosporine] results in decreased expression of GJB1 mRNA (PMID 33819548)
- [Glycochenodeoxycholic Acid co-treated with Deoxycholic Acid co-treated with Chenodeoxycholic Acid co-treated with Glycodeoxycholic Acid co-treated with Glycocholic Acid co-treated with nefazodone] results in decreased expression of GJB1 mRNA (PMID 33819548)
- [Glycochenodeoxycholic Acid co-treated with Deoxycholic Acid co-treated with Chenodeoxycholic Acid co-treated with Glycodeoxycholic Acid co-treated with Glycocholic Acid co-treated with 6-hydroxy-5-((p- sulfophenyl)azo)-2-naphthalenesulfonic acid disodium salt] results in decreased expression of GJB2 mRNA (PMID 33819548)
- [Glycochenodeoxycholic Acid co-treated with Deoxycholic Acid co-treated with Chenodeoxycholic Acid co-treated with Glycodeoxycholic Acid co-treated with Glycocholic Acid co-treated with Acetaminophen] results in decreased expression of GJB2 mRNA (PMID 33819548)
- [Glycochenodeoxycholic Acid co-treated with Deoxycholic Acid co-treated with Chenodeoxycholic Acid co-treated with Glycodeoxycholic Acid co-treated with Glycocholic Acid co-treated with Cyclosporine] results in decreased expression of GJB2 mRNA (PMID 33819548)
- [Glycochenodeoxycholic Acid co-treated with Deoxycholic Acid co-treated with Chenodeoxycholic Acid co-treated with Glycodeoxycholic Acid co-treated with Glycocholic Acid co-treated with nefazodone] results in decreased expression of GJB2 mRNA (PMID 33819548)
- [Glycochenodeoxycholic Acid co-treated with Deoxycholic Acid co-treated with Chenodeoxycholic Acid co-treated with Glycodeoxycholic Acid co-treated with Glycocholic Acid co-treated with Tartrazine] results in decreased expression of GJB2 mRNA (PMID 33819548)
- [Glycochenodeoxycholic Acid co-treated with Deoxycholic Acid co-treated with Chenodeoxycholic Acid co-treated with Glycodeoxycholic Acid co-treated with Glycocholic Acid co-treated with Acetaminophen] results in decreased expression of GK mRNA (PMID 33819548)
- [Glycochenodeoxycholic Acid co-treated with Deoxycholic Acid co-treated with Chenodeoxycholic Acid co-treated with Glycodeoxycholic Acid co-treated with Glycocholic Acid co-treated with Atazanavir Sulfate] results in increased expression of GK mRNA (PMID 33819548)
- [Glycochenodeoxycholic Acid co-treated with Deoxycholic Acid co-treated with Chenodeoxycholic Acid co-treated with Glycodeoxycholic Acid co-treated with Glycocholic Acid co-treated with Cyclosporine] results in increased expression of GK mRNA (PMID 33819548)
- [Glycochenodeoxycholic Acid co-treated with Deoxycholic Acid co-treated with Chenodeoxycholic Acid co-treated with Glycodeoxycholic Acid co-treated with Glycocholic Acid co-treated with nefazodone] results in increased expression of GK mRNA (PMID 33819548)
- [Triclosan co-treated with Glycochenodeoxycholic Acid co-treated with Deoxycholic Acid co-treated with Chenodeoxycholic Acid co-treated with Glycodeoxycholic Acid co-treated with Glycocholic Acid] results in decreased expression of GLYAT mRNA (PMID 34589561)
- [Glycochenodeoxycholic Acid co-treated with Deoxycholic Acid co-treated with Chenodeoxycholic Acid co-treated with Glycodeoxycholic Acid co-treated with Glycocholic Acid] results in increased expression of GNA13 mRNA (PMID 34589561)
- [Acetaminophen co-treated with Glycochenodeoxycholic Acid co-treated with Deoxycholic Acid co-treated with Chenodeoxycholic Acid co-treated with Glycodeoxycholic Acid co-treated with Glycocholic Acid] results in increased expression of GOLGA2P10 mRNA (PMID 34589561)
- Chenodeoxycholic Acid binds to and results in increased activity of GPBAR1 protein (PMID 17963371, 18180267)
- [Chenodeoxycholic Acid binds to and results in increased activity of GPBAR1 protein] which results in increased abundance of Cyclic AMP (PMID 17963371)
- [Acetaminophen co-treated with Glycochenodeoxycholic Acid co-treated with Deoxycholic Acid co-treated with Chenodeoxycholic Acid co-treated with Glycodeoxycholic Acid co-treated with Glycocholic Acid] results in increased expression of GPC5 mRNA (PMID 34589561)
- [Glycochenodeoxycholic Acid co-treated with Deoxycholic Acid co-treated with Chenodeoxycholic Acid co-treated with Glycodeoxycholic Acid co-treated with Glycocholic Acid] results in increased expression of GPLD1 mRNA (PMID 34589561)
- [Tartrazine co-treated with Glycochenodeoxycholic Acid co-treated with Deoxycholic Acid co-treated with Chenodeoxycholic Acid co-treated with Glycodeoxycholic Acid co-treated with Glycocholic Acid] results in decreased expression of GPR88 mRNA (PMID 34589561)
- [Glycochenodeoxycholic Acid co-treated with Deoxycholic Acid co-treated with Chenodeoxycholic Acid co-treated with Glycodeoxycholic Acid co-treated with Glycocholic Acid co-treated with 6-hydroxy-5-((p- sulfophenyl)azo)-2-naphthalenesulfonic acid disodium salt] results in increased expression of GPRC5B mRNA (PMID 33819548)
- [Glycochenodeoxycholic Acid co-treated with Deoxycholic Acid co-treated with Chenodeoxycholic Acid co-treated with Glycodeoxycholic Acid co-treated with Glycocholic Acid co-treated with Atazanavir Sulfate] results in increased expression of GPRC5B mRNA (PMID 33819548)
- [Glycochenodeoxycholic Acid co-treated with Deoxycholic Acid co-treated with Chenodeoxycholic Acid co-treated with Glycodeoxycholic Acid co-treated with Glycocholic Acid co-treated with Cyclosporine] results in decreased expression of GPRC5B mRNA (PMID 33819548)
- [Glycochenodeoxycholic Acid co-treated with Deoxycholic Acid co-treated with Chenodeoxycholic Acid co-treated with Glycodeoxycholic Acid co-treated with Glycocholic Acid co-treated with nefazodone] results in increased expression of GPRC5B mRNA (PMID 33819548)
- [Glycochenodeoxycholic Acid co-treated with Deoxycholic Acid co-treated with Chenodeoxycholic Acid co-treated with Glycodeoxycholic Acid co-treated with Glycocholic Acid co-treated with Tartrazine] results in increased expression of GPRC5B mRNA (PMID 33819548)
- [Atazanavir Sulfate co-treated with Glycochenodeoxycholic Acid co-treated with Deoxycholic Acid co-treated with Chenodeoxycholic Acid co-treated with Glycodeoxycholic Acid co-treated with Glycocholic Acid] results in decreased expression of GPX2 mRNA (PMID 32152650)
- [Glycochenodeoxycholic Acid co-treated with Deoxycholic Acid co-treated with Chenodeoxycholic Acid co-treated with Glycodeoxycholic Acid co-treated with Glycocholic Acid co-treated with 6-hydroxy-5-((p- sulfophenyl)azo)-2-naphthalenesulfonic acid disodium salt] results in decreased expression of GPX2 mRNA (PMID 33819548)
- [Glycochenodeoxycholic Acid co-treated with Deoxycholic Acid co-treated with Chenodeoxycholic Acid co-treated with Glycodeoxycholic Acid co-treated with Glycocholic Acid co-treated with Acetaminophen] results in decreased expression of GPX2 mRNA (PMID 33819548)
- [Glycochenodeoxycholic Acid co-treated with Deoxycholic Acid co-treated with Chenodeoxycholic Acid co-treated with Glycodeoxycholic Acid co-treated with Glycocholic Acid co-treated with Atazanavir Sulfate] results in decreased expression of GPX2 mRNA (PMID 33819548)
- [Glycochenodeoxycholic Acid co-treated with Deoxycholic Acid co-treated with Chenodeoxycholic Acid co-treated with Glycodeoxycholic Acid co-treated with Glycocholic Acid co-treated with Cyclosporine] results in decreased expression of GPX2 mRNA (PMID 33819548)
- [Glycochenodeoxycholic Acid co-treated with Deoxycholic Acid co-treated with Chenodeoxycholic Acid co-treated with Glycodeoxycholic Acid co-treated with Glycocholic Acid co-treated with nefazodone] results in decreased expression of GPX2 mRNA (PMID 33819548)
- [nefazodone co-treated with Glycochenodeoxycholic Acid co-treated with Deoxycholic Acid co-treated with Chenodeoxycholic Acid co-treated with Glycodeoxycholic Acid co-treated with Glycocholic Acid] results in decreased expression of GPX2 mRNA (PMID 32152650)
- [Atazanavir Sulfate co-treated with Glycochenodeoxycholic Acid co-treated with Deoxycholic Acid co-treated with Chenodeoxycholic Acid co-treated with Glycodeoxycholic Acid co-treated with Glycocholic Acid] results in decreased expression of GSTA1 mRNA (PMID 32152650)
- [Cyclosporine co-treated with Glycochenodeoxycholic Acid co-treated with Deoxycholic Acid co-treated with Chenodeoxycholic Acid co-treated with Glycodeoxycholic Acid co-treated with Glycocholic Acid] results in decreased expression of GSTA1 mRNA (PMID 32152650)
- [Glycochenodeoxycholic Acid co-treated with Deoxycholic Acid co-treated with Chenodeoxycholic Acid co-treated with Glycodeoxycholic Acid co-treated with Glycocholic Acid co-treated with 6-hydroxy-5-((p- sulfophenyl)azo)-2-naphthalenesulfonic acid disodium salt] results in decreased expression of GSTA1 mRNA (PMID 33819548)
- [Glycochenodeoxycholic Acid co-treated with Deoxycholic Acid co-treated with Chenodeoxycholic Acid co-treated with Glycodeoxycholic Acid co-treated with Glycocholic Acid co-treated with Acetaminophen] results in decreased expression of GSTA1 mRNA (PMID 33819548)
- [Glycochenodeoxycholic Acid co-treated with Deoxycholic Acid co-treated with Chenodeoxycholic Acid co-treated with Glycodeoxycholic Acid co-treated with Glycocholic Acid co-treated with Tartrazine] results in decreased expression of GSTA1 mRNA (PMID 33819548)
- [Glycochenodeoxycholic Acid co-treated with Deoxycholic Acid co-treated with Chenodeoxycholic Acid co-treated with Glycodeoxycholic Acid co-treated with Glycocholic Acid co-treated with Triclosan] results in decreased expression of GSTA1 mRNA (PMID 33819548)
- [Glycochenodeoxycholic Acid co-treated with Deoxycholic Acid co-treated with Chenodeoxycholic Acid co-treated with Glycodeoxycholic Acid co-treated with Glycocholic Acid] results in decreased expression of GSTA1 mRNA (PMID 33819548)
- [nefazodone co-treated with Glycochenodeoxycholic Acid co-treated with Deoxycholic Acid co-treated with Chenodeoxycholic Acid co-treated with Glycodeoxycholic Acid co-treated with Glycocholic Acid] results in decreased expression of GSTA1 mRNA (PMID 32152650)
- [Atazanavir Sulfate co-treated with Glycochenodeoxycholic Acid co-treated with Deoxycholic Acid co-treated with Chenodeoxycholic Acid co-treated with Glycodeoxycholic Acid co-treated with Glycocholic Acid] results in decreased expression of GSTA3 mRNA (PMID 32152650)
- [Cyclosporine co-treated with Glycochenodeoxycholic Acid co-treated with Deoxycholic Acid co-treated with Chenodeoxycholic Acid co-treated with Glycodeoxycholic Acid co-treated with Glycocholic Acid] results in decreased expression of GSTA3 mRNA (PMID 32152650)
- [Glycochenodeoxycholic Acid co-treated with Deoxycholic Acid co-treated with Chenodeoxycholic Acid co-treated with Glycodeoxycholic Acid co-treated with Glycocholic Acid co-treated with 6-hydroxy-5-((p- sulfophenyl)azo)-2-naphthalenesulfonic acid disodium salt] results in decreased expression of GSTA3 mRNA (PMID 33819548)
- [Glycochenodeoxycholic Acid co-treated with Deoxycholic Acid co-treated with Chenodeoxycholic Acid co-treated with Glycodeoxycholic Acid co-treated with Glycocholic Acid co-treated with Acetaminophen] results in decreased expression of GSTA3 mRNA (PMID 33819548)
- [Glycochenodeoxycholic Acid co-treated with Deoxycholic Acid co-treated with Chenodeoxycholic Acid co-treated with Glycodeoxycholic Acid co-treated with Glycocholic Acid co-treated with Tartrazine] results in decreased expression of GSTA3 mRNA (PMID 33819548)
- [Glycochenodeoxycholic Acid co-treated with Deoxycholic Acid co-treated with Chenodeoxycholic Acid co-treated with Glycodeoxycholic Acid co-treated with Glycocholic Acid co-treated with Triclosan] results in decreased expression of GSTA3 mRNA (PMID 33819548)
- [Glycochenodeoxycholic Acid co-treated with Deoxycholic Acid co-treated with Chenodeoxycholic Acid co-treated with Glycodeoxycholic Acid co-treated with Glycocholic Acid] results in decreased expression of GSTA3 mRNA (PMID 33819548)
- [nefazodone co-treated with Glycochenodeoxycholic Acid co-treated with Deoxycholic Acid co-treated with Chenodeoxycholic Acid co-treated with Glycodeoxycholic Acid co-treated with Glycocholic Acid] results in decreased expression of GSTA3 mRNA (PMID 32152650)
- [Glycochenodeoxycholic Acid co-treated with Deoxycholic Acid co-treated with Chenodeoxycholic Acid co-treated with Glycodeoxycholic Acid co-treated with Glycocholic Acid co-treated with 6-hydroxy-5-((p- sulfophenyl)azo)-2-naphthalenesulfonic acid disodium salt] results in increased expression of GSTA4 mRNA (PMID 33819548)
- [Glycochenodeoxycholic Acid co-treated with Deoxycholic Acid co-treated with Chenodeoxycholic Acid co-treated with Glycodeoxycholic Acid co-treated with Glycocholic Acid co-treated with Acetaminophen] results in decreased expression of GSTA4 mRNA (PMID 33819548)
- [Glycochenodeoxycholic Acid co-treated with Deoxycholic Acid co-treated with Chenodeoxycholic Acid co-treated with Glycodeoxycholic Acid co-treated with Glycocholic Acid co-treated with Tartrazine] results in decreased expression of GSTA4 mRNA (PMID 33819548)
- [Cyclosporine co-treated with Glycochenodeoxycholic Acid co-treated with Deoxycholic Acid co-treated with Chenodeoxycholic Acid co-treated with Glycodeoxycholic Acid co-treated with Glycocholic Acid] results in decreased expression of GSTK1 mRNA (PMID 32152650)
- [Cyclosporine co-treated with Glycochenodeoxycholic Acid co-treated with Deoxycholic Acid co-treated with Chenodeoxycholic Acid co-treated with Glycodeoxycholic Acid co-treated with Glycocholic Acid] results in decreased expression of GSTM1 mRNA (PMID 32152650)
- [nefazodone co-treated with Glycochenodeoxycholic Acid co-treated with Deoxycholic Acid co-treated with Chenodeoxycholic Acid co-treated with Glycodeoxycholic Acid co-treated with Glycocholic Acid] results in decreased expression of GSTM1 mRNA (PMID 32152650)
- [Cyclosporine co-treated with Glycochenodeoxycholic Acid co-treated with Deoxycholic Acid co-treated with Chenodeoxycholic Acid co-treated with Glycodeoxycholic Acid co-treated with Glycocholic Acid] results in decreased expression of GSTM2 mRNA (PMID 32152650)
- [nefazodone co-treated with Glycochenodeoxycholic Acid co-treated with Deoxycholic Acid co-treated with Chenodeoxycholic Acid co-treated with Glycodeoxycholic Acid co-treated with Glycocholic Acid] results in decreased expression of GSTM2 mRNA (PMID 32152650)
- [Atazanavir Sulfate co-treated with Glycochenodeoxycholic Acid co-treated with Deoxycholic Acid co-treated with Chenodeoxycholic Acid co-treated with Glycodeoxycholic Acid co-treated with Glycocholic Acid] results in decreased expression of GSTM4 mRNA (PMID 32152650)
